BglR regulon
Pseudoalteromonas tunicata D2, RegPrecise 3

Biological process: Beta-glucosides utilization
Effector: Beta-glucoside
Regulator family: LacI
Regulator locus tag: PTD2_03966
Regulog: BglR - Alteromonadales
Regulator type: Transcription factor
Regulation mode: repressor
Size: 7 genes in 3 operons
Method: comparative genomics reconstruction; positions are relative to the first gene's start codon

Regulated operons:
- lamA-omp(Bgl)2. Sites: TTATGAAAGCGCTTACATTC at -132 (score 6.4); AAATGGAAGCGCTTACATAA at -91 (score 6.3). Genes: lamA (PTD2_20417): Beta-glucanase precursor (EC 3.2.1.73); omp(Bgl)2 (PTD2_20412): Predicted beta-glucoside specific TonB-dependent outer membrane receptor.
- glcP-bglA2. Sites: TTTTGTAAGCGCTTACAATT at -183 (score 6.5); ATGTGAAAGCGCTTACATTT at -124 (score 6.4). Genes: glcP (PTD2_03951): Predicted glucose transporter in beta-glucoside utilization gene cluster; bglA2 (PTD2_03946): Periplasmic beta-glucosidase (EC 3.2.1.21).
- bglA1-bglT-bglR. Sites: AAATGTAAGCGCTTTCACAT at -111 (score 6.1); AATTGTAAGCGCTTACAAAA at -52 (score 6.3). Genes: bglA1 (PTD2_03956): Cytoplasmic beta-glucosidase (EC 3.2.1.21); bglT (PTD2_03961): Predicted beta-glucoside transporter, GPH family; bglR (PTD2_03966): Transcriptional regulator of beta-glucosides utilization, LacI family.
